EEF1G (eukaryotic translation elongation factor 1 gamma)
Signalling relations curated in SPIKE. Organism: Homo sapiens.

- Member of: eEF1B complex (complex)
- Upstream: ATM regulates (effect not stated) EEF1G by phosphorylation [Matsuoka 2007, PMID 17525332]
- Interacts with: GET4 (IP) [PMID 16169070]; ECH1 (IP) [PMID 15383276, 16713569]; CXCL13 (IP) [PMID 16169070]; TUBB3 (IP) [PMID 16169070]; TUBB4A (Y2H) [PMID 17145710]; MED31 (IP) [PMID 16169070]; SNAPIN (IP) [PMID 16169070]; TUBB (Y2H) [PMID 16169070]; RGL2 (IP) [PMID 16169070]; PTPRS (IP) [PMID 16169070]; PTPN4 (IP) [PMID 16169070]; RPS28 (IP) [PMID 16169070]; RPL4 (Y2H) [PMID 17145710]; CRELD1 (IP) [PMID 16169070]; HNRNPH3 (IP) [PMID 16169070]; HMOX2 (IP) [PMID 16169070]; PSMD11 (IP) [PMID 16169070]; GSTO1 (IP) [PMID 16169070]; FEN1 (IP) [PMID 16169070]; FOXG1 (IP) [PMID 16169070]; HDAC5 (IP) [PMID 16169070]; EID3 (Y2H) [PMID 16169070]; ENOX1 (Y2H) [PMID 16169070]; PDCD5 (IP) [PMID 16169070]; RECQL5 (IP) [PMID 16169070]
- Interacts with: GRB2 (Y2H) [PMID 17145710]; ABCC9 (IP) [PMID 16189514]; HARS1 (IP) [PMID 16189514]; CDK5RAP2 (IP) [PMID 16169070]; EEF1D (IP) [PMID 16169070, 16189514]; PLEKHA4 (IP) [PMID 16169070]; TRIB3 (IP) [PMID 16169070]; MRPL41 (Y2H) [PMID 16169070]; CBX8 (IP) [PMID 16169070]; CHFR (IP) [PMID 16169070]; CDC42 (IP) [PMID 16169070]; SUMO2 (Y2H) [PMID 16169070, 17145710]; SNRPD2 (IP) [PMID 16169070]; SNRPD1 (Y2H) [PMID 16169070]; CCT7 (IP) [PMID 16169070]; SKIL (Y2H) [PMID 15231748]; SAT1 (IP) [PMID 16169070]; SMURF2 (Y2H) [PMID 18157088]; NADK (IP) [PMID 16169070]; PHACTR3 (IP) [PMID 16169070]; NDRG1 (Y2H) [PMID 17145710, 17220478]; NUDT21 (IP) [PMID 16713569]; GADD45G (IP) [PMID 15383276, 16713569]; MTNR1A (Y2H) [PMID 17145710]; WDR33 (IP) [PMID 16169070]
- Interacts with: ARIH2 (IP) [PMID 16169070]; MVD (IP) [PMID 16169070]; KARS1 (IP) [PMID 16169070]; ARF1 (IP) [PMID 16169070]; OGFOD2 (Y2H) [PMID 16169070, 17145710]; CARS1 (IP) [PMID 16189514]; ILF2 (IP) [PMID 16189514]; TP53I3 (IP) [PMID 16169070]; CSTF2 (IP) [PMID 16169070, 16713569]; RHOXF1 (Y2H) [PMID 16169070]; YWHAG [PMID 15324660]; EFNA1 (IP) [PMID 16169070]; EEF1G (Y2H) [PMID 15383276]; EEF1G (Y2H) [PMID 15383276]; ZNF24 (IP) [PMID 16169070]; NUP85 (IP) [PMID 16169070]; TRIM55 [PMID 18157088]; TRIM63 [PMID 18157088]; EEF1B2 (IP) [PMID 16169070, 16189514]; DKC1 (IP) [PMID 16169070]; ADAP2 (IP) [PMID 16169070]; DLEU1 (IP) [PMID 16169070]; NCK2 (IP) [PMID 16169070, 16713569]; C1orf174 (Y2H) [PMID 16169070, 17145710]